Algestone (cpd03826) in ModelSEED biochemistry

formula C21H30O4, charge 0, mass 346.0; SMILES CC(=O)[C@@]1(O)[C@H](O)C[C@H]2[C@@H]3CC=C4CC(=O)CC[C@]4(C)[C@H]3CC[C@@]21C; InChIKey WWKYQQZETPXGHO-SRWWVFQWSA-N

Synonyms: 16alpha,17-dihydroxypregn-4-ene-3,20-dione; 16alpha,17alpha-dihydroxyprogesterone; Alphasone; algestona; algestonum

KEGG C06391; ChEBI 763

Formed in:
- O2 + 17alpha-Hydroxyprogesterone + reduced [NADPH--hemoprotein reductase] <=> H2O + H+ + Algestone + oxidized [NADPH--hemoprotein reductase] (rxn53449)
Consumed in:
- O2 + Algestone + reduced [NADPH--hemoprotein reductase] <=> H2O + H+ + 6beta,16alpha,17alpha-trihydroxyprogesterone + oxidized [NADPH--hemoprotein reductase] (rxn53450)